Candidate Homo sapiens genes, from OCR of the figure and alias matching: SMO, CAT, MME

Caption: Additional examples on TA-based MECs. (A) Schematic representation of the natural L-PheGly biosynthetic pathway from S. pristinaespiralis (lpg operon, pglA-E). PglA, PheGly dehydrogenase. PglB, Pyruvate dehydrogenase α-subunit. PglC, pyruvate dehydrogenase β-subunit. PglD, thioesterase. PglE, L-PheGly aminotransferase. Inclusion of the stereoinverting D-(4-hydroxy)-PheGly aminotransferase from Pseudomonas putida (HpgAT) allowed the production of D-PheGly (). (B) Conversion of styrenes to L-PheGly derivatives with E. coli multimodular systems. SMO, styrene monooxygenase from Pseudomonas sp. VLB120; SpEH, epoxide hydrolase from Sphingomonas sp. HXN-200; AlkJ, alcohol dehydrogenase from P. putida GPo1; ALDH, phenylacetaldehyde dehydrogenase from E. coli; HMO, hydroxymandelate oxidase from S. coelicolor A3(2); CAT, catalase from E. coli; αTA, branch chain amino acid transaminase from E. coli. GluDH, glutamate dehydrogenase from E. coli (). (C) Production of different D-PheGly-derivatives starting from α-hydroxy-acids. MR, mandelate racemase; SMDH, (S)-mandelate dehydrogenase; DpgTA, D-PheGly aminotransferase; GluDH, glutamate dehydrogenase (). (D) Production of different D-PheGly-derivatives starting from styrenes. SMO, styrene monooxygenase; SpEH, epoxide hydrolase; AlkJ, alcohol dehydrogenase; ALDH, phenylacetaldehyde dehydrogenase; SMDH, (S)-mandelate dehydrogenase; DpgTA, D-PheGly aminotransferase. (E) Production of D-PheGly starting from L-Phe. Expansion of the previous system starting from styrenes was used, by addition of two additional enzymes. PAL: phenylalanine ammonia lyase; PAD, phenylacrylic acid decarboxylase (). (F) One-Pot biocatalytic synthesis of D-Tryptophan derivatives from indoles coupling tryptophan synthase (TrpS), LAAD and engineered D-alanine TA (engDATA; ).
Paper: Overview on Multienzymatic Cascades for the Production of Non-canonical α-Amino Acids. Sergio Martínez-Rodríguez, et al. Front Bioeng Biotechnol. 2020;8:887. PMC7431475, F11
Pathway figure: Additional examples on TA-based MECs
